TC 2559
Homo sapiens, Comparative Toxicogenomics Database, MeSH C419442

Effects on cell and tissue processes:
- [TC 2559 co-treated with Nicotine] results in increased cell population proliferation, in Lung, Cell Line, Tumor (PMID 19139119)
- TC 2559 results in increased cell population proliferation, in Lung, Cell Line, Tumor (PMID 19139119)
